Calcium uniporter protein, mitochondrial (MCU, UniProt Q8NE86)

Organism: Homo sapiens

Function:
Mitochondrial inner membrane calcium uniporter that mediates calcium uptake into mitochondria (PubMed:21685888, PubMed:21685886, PubMed:23101630, PubMed:22904319, PubMed:23178883, PubMed:22829870, PubMed:22822213, PubMed:24332854, PubMed:23755363, PubMed:26341627). Constitutes the pore-forming and calcium-conducting subunit of the uniporter complex (uniplex) (PubMed:23755363). Activity is regulated by MICU1 and MICU2. At low Ca(2+) levels MCU activity is down-regulated by MICU1 and MICU2; at higher Ca(2+) levels MICU1 increases MCU activity (PubMed:24560927, PubMed:26903221). Mitochondrial calcium homeostasis plays key roles in cellular physiology and regulates cell bioenergetics, cytoplasmic calcium signals and activation of cell death pathways. Involved in buffering the amplitude of systolic calcium rises in cardiomyocytes (PubMed:22822213). While dispensable for baseline homeostatic cardiac function, acts as a key regulator of short-term mitochondrial calcium loading underlying a 'fight-or-flight' response during acute stress: acts by mediating a rapid increase of mitochondrial calcium in pacemaker cells (PubMed:25603276). participates in mitochondrial permeability transition during ischemia-reperfusion injury (By similarity). Regulates glucose-dependent insulin secretion in pancreatic beta-cells by regulating mitochondrial calcium uptake (PubMed:22904319, PubMed:22829870). Mitochondrial calcium uptake in skeletal muscle cells is involved in muscle size in adults (By similarity). Regulates synaptic vesicle endocytosis kinetics in central nerve terminal (By similarity). Involved in antigen processing and presentation (By similarity).

Transport:
Calcium: Cytoplasm => Mitochondrion (Active); transporter in Mitochondrion